MNXR188994: Uridine transport in via sodium symport

Reaction: uridine [side 1] + Na(+) [side 1] = uridine [side 2] + Na(+) [side 2]
Mass and charge balanced. Transport between compartments.

The same reaction in each source database:
- BiGG URIt4 (Uridine transport in via sodium symport): Sodium [cytosol] + Uridine [cytosol] = Sodium [extracellular] + Uridine [extracellular]
- Rhea 69887: uridine(out) + Na(+)(out) = uridine(in) + Na(+)(in)
- SABIO-RK 14422#1 (14422): Na+ [inside] + Uridine [inside] <=> Na+ [outside] + Uridine [outside]
- ModelSEED rxn10895 (uridine transport in via sodium symport; URIt4): Uridine [outside] + Na+ [outside] = Uridine [inside] + Na+ [inside]
- VMH URIt4: Sodium [extracellular] + Uridine [extracellular] => Sodium [cytosol] + Uridine [cytosol]
- VMH URIt4pp: Sodium [periplasm] + Uridine [periplasm] => Sodium [cytosol] + Uridine [cytosol]
